# Lutetium (177Lu) lilotomab satetraxetan (USAN/INN)
KEGG drug D12125

## Properties
  Formula: C6442H9862N1696O2028S54.(C24H31LuN5O8S)n

## Efficacy
  Antineoplastic, Radioactive agent

## Targets
  CD37

## Pathways of the targets
  Hematopoietic cell lineage (hsa04640)

## Classification
  Target-based classification of drugs > Cell surface molecules and ligands > Other cell surface molecules > CD molecules > CD37

## Comment
  Radiotherapy for cancer

## Cross-references
  CAS: 1453362-90-7
  PubChem: 497620538
